Protein dithiol
KEGG compound C02315

Properties:
Formula: C7H11N3O3S2R2

Reactions:
Protein-trisulfide + NAD+ + 3 H2O <=> Protein dithiol + Sulfite + NADH + H+ (R00861, EC 1.8.1.22)
Protein dithiol + NAD+ <=> Protein disulfide + NADH + H+ (R03913, EC 1.8.1.8)
Protein dithiol + NADP+ <=> Protein disulfide + NADPH + H+ (R03914, EC 1.8.1.8)
Protein dithiol + Glutathione disulfide <=> Protein disulfide + 2 Glutathione (R03915, EC 1.8.4.2)
Hydrogen sulfide + Protein dithiol + 2 p-Benzoquinone <=> Protein-trisulfide + 2 Hydroquinone (R13227, EC 1.8.5.10)

Comment:
Generic compound in reaction hierarchy

Cross-references:
PubChem: 5369
ChEBI: 17999
